TRMT2A: innate immunity interactions
Curated in InnateDB. Organism: Homo sapiens.

- APP physically associates with TRMT2A (HTF9C) (physical association). protein array, PMID 21832049